Reaction: H+ + NADPH + O2 + Taxa-4(20),11(12)-dien-5alpha-ol <-> H2O + NADP+ + Taxa-4(20),11(12)-dien-5alpha,13alpha-diol (SABIO-RK)